Olfr1356 (MGI:MGI:3031190)
GO-CAM causal activity model. Organism: Mus musculus.

Annotated activities:
- Or7c70 acts causally upstream of or within G protein-coupled receptor signaling pathway [PMID 14611657]
- Or7c70 acts causally upstream of or within sensory perception of smell [PMID 14611657]
- Or7c70 has olfactory receptor activity [PMID 14611657]
Other statements:
- Or7c70 (located in membrane) [PMID 14611657]